Regulon: PsrA regulon
Organism: Thauera sp. MZ1T
Source: RegPrecise 3
Regulator type: Transcription factor
Regulation mode: repressor
Size: 7 genes in 1 operons
Method: comparative genomics reconstruction; positions are relative to the first gene's start codon
Biological process: Fatty acid degradation
Effector: Oleate
Regulator family: TetR
Regulator locus tag: Tmz1t_0804
Regulog: PsrA - Various betaproteobacteria

Regulated operons:
- psrA-fadE-fadA-fadB-fadL-acdB-acdA. Sites: AAGAAAACGTATGATTCAAA at -34 (score 4.7); ATTCAAACAAACGTTTGAAA at -21 (score 6.2). Genes: psrA (Tmz1t_0804): Predicted transcriptional regulator for fatty acid degradation PsrA, TetR family; fadE (Tmz1t_0805): Acyl-CoA dehydrogenase, short-chain specific (EC 1.3.99.2); fadA (Tmz1t_0806): 3-ketoacyl-CoA thiolase (EC 2.3.1.16) @ Acetyl-CoA acetyltransferase (EC 2.3.1.9); fadB (Tmz1t_0807): Enoyl-CoA hydratase (EC 4.2.1.17) / 3-hydroxyacyl-CoA dehydrogenase (EC 1.1.1.35) / 3-hydroxybutyryl-CoA epimerase (EC 5.1.2.3); fadL (Tmz1t_0808): Long-chain fatty acid transport protein; acdB (Tmz1t_0809): Enoyl-CoA hydratase (EC 4.2.1.17) / 3,2-trans-enoyl-CoA isomerase (EC 5.3.3.8) / 3-hydroxyacyl-CoA dehydrogenase (EC 1.1.1.35); acdA (Tmz1t_0810): 3-ketoacyl-CoA thiolase (EC 2.3.1.16) @ Acetyl-CoA acetyltransferase (EC 2.3.1.9).
